The roles of microRNA families in hepatic fibrosis.
The roles of microRNA families in hepatic fibrosis. Xue-Ping Jiang, et al. Cell Biosci. 2017;7:34. PMC5496266, F6

The miR-15 family members regulate the progress of hepatic fibrosis by following ways: (1) miR-16 targets HGF and Smad7 to promote TGF-β/Smad signaling pathway; (2) miR-16 inhibits cell proliferation by targeting CD1; (3) miR-195 downregulates cyclin E1 to inhibit cell proliferation; (4) miR-15b and miR-16b promote apoptosis by targeting Bcl-2

Possible Homo sapiens genes, matched automatically to the figure's text: HGF, CCNE1, TGFBR1, TGFBR2
